Relations of Homo sapiens DCAF12 in Comparative Toxicogenomics Database, through Pathway Commons

DCAF12 is affected by FR900359 [PMID 37730182]; acrolein [PMID 32699268]; all-trans-retinoic acid [PMID 33167477]; alpha-pinene [PMID 32699268]; atrazine [PMID 22378314]; caffeine [PMID 35688186]; coumarin [PMID 35688186]; doxorubicin [PMID 29803840]; ozone [PMID 32699268]; urethane [PMID 28818685]; volatile organic compound [PMID 32699268].